C1b-C1x:O2b+*-*+C2y:C2b-C2x; C2b-C2x:*-*:C1b+C2c-C1x+C2y; C2b-C2y:*-C1x:C1b+C2c-C1x+C2c; C2c-C2y:*-*:C1a+C1b+C2b-C1a+C1x+C2x
KEGG reaction class RC02777 (atom-type changes at the reaction centre, the different atoms and the matched atoms)

Substrate-product pairs
  Geranyl diphosphate / Terpinolene
  trans,trans-Farnesyl diphosphate / gamma-Bisabolene

Reactions
  Geranyl diphosphate <=> Terpinolene + Diphosphate (R02010)
  trans,trans-Farnesyl diphosphate <=> gamma-Bisabolene + Diphosphate (R09620)

Pathways
  Sesquiterpenoid and triterpenoid biosynthesis (rn00909)

Orthologs
  (Z)-gamma-bisabolene synthase [EC:4.2.3.40] (K15795)
